Candidate Homo sapiens genes, from OCR of the figure and alias matching: MICE, CYP27B1, CYP24A1, CYP2R1

Caption: A summary of the synthesis of 1,25(OH)2D3 from 7-dehydrocholesterol in skin in relation to the observed effects on this pathway following UV-irradiation of vitamin D3-deficient female and male mice. Post-UVR changes in 25(OH)D3 and 1,25(OH)2D3 levels are depicted by arrows with no change shown as (−).
Paper: Acute Erythemal Ultraviolet Radiation Causes Systemic Immunosuppression in the Absence of Increased 25-Hydroxyvitamin D3 Levels in Male Mice. Shelley Gorman, et al. PLoS One. 2012;7(9):e46006. PMC3458820, F8
Pathway figure: Acute Erythemal Ultraviolet Radiation Causes Systemic Immunosuppression in the Absence of Increased 25-Hydroxyvitamin D3 Levels in Male Mice
